MNXR180010: R05487_c

Reaction: NADH (MNXM10) + ADP (MNXM40333) + O2 (MNXM735438) + 2-phenylacetate (MNXM737265) = (2-hydroxyphenyl)acetate (MNXM2160) + NAD(+) (MNXM8) + H2O (WATER)
Not balanced or not checked.
Compounds:
- NADH (MNXM10; chebi:57945), C21H27N7O14P2, charge -2, SMILES NC(=O)C1=CN([C@@H]2O[C@H](COP(=O)([O-])OP(=O)([O-])OC[C@H]3O[C@@H](N4C=NC5=C4N=CN=C5N)[C@H](O)[C@@H]3O)[C@@H](O)[C@H]2O)C=CC1
- ADP (MNXM40333; chebi:456216), C10H12N5O10P2, charge -3, SMILES NC1=NC=NC2=C1N=CN2[C@@H]1O[C@H](COP(=O)([O-])OP(=O)([O-])[O-])[C@@H](O)[C@H]1O
- O2 (MNXM735438; chebi:15379), O2, charge 0, SMILES O=O
- 2-phenylacetate (MNXM737265; chebi:18401), C8H7O2, charge -1, SMILES O=C([O-])CC1=CC=CC=C1
- (2-hydroxyphenyl)acetate (MNXM2160; chebi:62423), C8H7O3, charge -1, SMILES O=C([O-])CC1=CC=CC=C1O
- NAD(+) (MNXM8; chebi:57540), C21H26N7O14P2, charge -1, SMILES NC(=O)C1=CC=C[N+]([C@@H]2O[C@H](COP(=O)([O-])OP(=O)([O-])OC[C@H]3O[C@@H](N4C=NC5=C4N=CN=C5N)[C@H](O)[C@@H]3O)[C@@H](O)[C@H]2O)=C1
- H2O (WATER; mnx:WATER), H2O, charge 0, SMILES [H]O[H]
EC numbers: 1.14.13.-

The same reaction in each source database:
- ModelSEED rxn31704 (R05487_c): NADH + O2 + ADP + Phenylacetic acid = H2O + NAD + 2-Hydroxyphenylacetate
